Acsl5: innate immunity interactions
Curated in InnateDB. Organism: Mus musculus.

- Foxa1 physically associates with Acsl5 promoter (physical association; Acsl5 DNA). chromatin immunoprecipitation assay, hepatoma cell line, PMID 14521963